Zymomonas mobilis ZM4 (BioModels BIOMD0000001088): Glycine, serine and threonine metabolism
Organism: Zymomonas mobilis
23 reactions and 21 genes.
The model assigns no subsystems; reactions are grouped by the KEGG pathway of their KEGG reaction, so a group may be only a fragment of its pathway.

reaction | equation | compartment | EC | gene rule | PMID
R01514: glycerate kinase | ATP; Adenosine 5'-triphosphate + D-Glycerate; Glycerate; (R)-Glycerate; Glyceric acid -> ADP; Adenosine 5'-diphosphate + H+;Hydron + 3-Phospho-D-glycerate; D-Glycerate 3-phosphate; 3-Phospho-(R)-glycerate; 3-Phosphoglycerate | cytoplasm | 2.7.1.31 | Q5NRH1 | -
R00830: 5-aminolevulinate synthase | Glycine; Aminoacetic acid; Gly + H+;Hydron + Succinyl-CoA; Succinyl coenzyme A -> CoA; Coenzyme A; CoA-SH + CO2; Carbon dioxide + 5-Aminolevulinate; 5-Amino-4-oxopentanoate; 5-Amino-4-oxovaleric acid | cytoplasm | 2.3.1.37 | Q5NN88 | -
R03425: glycine dehydrogenase | Glycine; Aminoacetic acid; Gly + Lipoylprotein; H-Protein-lipoyllysine <-> CO2; Carbon dioxide + S-Aminomethyldihydrolipoylprotein;[Protein]-S8-aminomethyldihydrolipoyllysine;H-Protein-S-aminomethyldihydrolipoyllysine | cytoplasm | 1.4.4.2 | - | -
R04125: aminomethyltransferase | H+;Hydron + Tetrahydrofolate; 5,6,7,8-Tetrahydrofolate; Tetrahydrofolic acid; THF; (6S)-Tetrahydrofolate; (6S)-Tetrahydrofolic acid; (6S)-THFA + S-Aminomethyldihydrolipoylprotein;[Protein]-S8-aminomethyldihydrolipoyllysine;H-Protein-S-aminomethyldihydrolipoyllysine <-> Ammonia; NH3 + 5,10-Methylenetetrahydrofolate; (6R)-5,10-Methylenetetrahydrofolate; 5,10-Methylene-THF + Dihydrolipoylprotein; [H Protein]-dihydrolipoyllysine | cytoplasm | 2.1.2.10 | - | -
R00220: L-serine dehydratase or threonine dehydratase | L-Serine; L-2-Amino-3-hydroxypropionic acid; L-3-Hydroxy-alanine; Serine <-> Ammonia; NH3 + Pyruvate; Pyruvic acid; 2-Oxopropanoate; 2-Oxopropanoic acid; Pyroracemic acid | cytoplasm | 4.3.1.17 | Q5NR41 or Q5NN11 | -
R03815: dihydrolipoamide dehydrogenase | NAD+; NAD; Nicotinamide adenine dinucleotide; DPN; Diphosphopyridine nucleotide; Nadide; beta-NAD+ + Dihydrolipoylprotein; [H Protein]-dihydrolipoyllysine -> NADH; DPNH; Reduced nicotinamide adenine dinucleotide + H+;Hydron + Lipoylprotein; H-Protein-lipoyllysine | cytoplasm | 1.8.1.4 | P50970 | -
R01773: homoserine dehydrogenase | NAD+; NAD; Nicotinamide adenine dinucleotide; DPN; Diphosphopyridine nucleotide; Nadide; beta-NAD+ + L-Homoserine; 2-Amino-4-hydroxybutyric acid <-> NADH; DPNH; Reduced nicotinamide adenine dinucleotide + H+;Hydron + L-Aspartate 4-semialdehyde; Aspartate beta-semialdehyde; L-Aspartic 4-semialdehyde | cytoplasm | 1.1.1.3 | Q5NQ98 | -
R01388: hydroxypyruvate reductase A | NAD+; NAD; Nicotinamide adenine dinucleotide; DPN; Diphosphopyridine nucleotide; Nadide; beta-NAD+ + D-Glycerate; Glycerate; (R)-Glycerate; Glyceric acid <-> NADH; DPNH; Reduced nicotinamide adenine dinucleotide + H+;Hydron + Hydroxypyruvate; Hydroxypyruvic acid; 3-Hydroxypyruvate; 3-Hydroxypyruvic acid | cytoplasm | 1.1.1.81 | Q5NLA3 | -
R08557: choline dehydrogenase | NAD+; NAD; Nicotinamide adenine dinucleotide; DPN; Diphosphopyridine nucleotide; Nadide; beta-NAD+ + Choline; Bilineurine <-> NADH; DPNH; Reduced nicotinamide adenine dinucleotide + H+;Hydron + Betaine aldehyde | cytoplasm | 1.1.1.1 | (P20368 and P0DJA2) or Q5NLR4 | -
R01775: homoserine dehydrogenase | NADP+; NADP; Nicotinamide adenine dinucleotide phosphate; beta-Nicotinamide adenine dinucleotide phosphate; TPN; Triphosphopyridine nucleotide; beta-NADP+ + L-Homoserine; 2-Amino-4-hydroxybutyric acid <-> NADPH; TPNH; Reduced nicotinamide adenine dinucleotide phosphate + H+;Hydron + L-Aspartate 4-semialdehyde; Aspartate beta-semialdehyde; L-Aspartic 4-semialdehyde | cytoplasm | 1.1.1.3 | Q5NQ98 | -
R02291: aspartate-semialdehyde dehydrogenase | NADPH; TPNH; Reduced nicotinamide adenine dinucleotide phosphate + H+;Hydron + 4-Phospho-L-aspartate; L-4-Aspartyl phosphate -> NADP+; NADP; Nicotinamide adenine dinucleotide phosphate; beta-Nicotinamide adenine dinucleotide phosphate; TPN; Triphosphopyridine nucleotide; beta-NADP+ + Orthophosphate; Phosphate; Phosphoric acid; Orthophosphoric acid + L-Aspartate 4-semialdehyde; Aspartate beta-semialdehyde; L-Aspartic 4-semialdehyde | cytoplasm | 1.2.1.11 | Q5NMM9 | -
R01392: hydroxypyruvate reductase A | NADP+; NADP; Nicotinamide adenine dinucleotide phosphate; beta-Nicotinamide adenine dinucleotide phosphate; TPN; Triphosphopyridine nucleotide; beta-NADP+ + D-Glycerate; Glycerate; (R)-Glycerate; Glyceric acid <-> NADPH; TPNH; Reduced nicotinamide adenine dinucleotide phosphate + H+;Hydron + Hydroxypyruvate; Hydroxypyruvic acid; 3-Hydroxypyruvate; 3-Hydroxypyruvic acid | cytoplasm | 1.1.1.81 | Q5NLA3 | -
R01518: phosphoglycerate mutase | 3-Phospho-D-glycerate; D-Glycerate 3-phosphate; 3-Phospho-(R)-glycerate; 3-Phosphoglycerate <-> 2-Phospho-D-glycerate; D-Glycerate 2-phosphate; 2-Phospho-(R)-glycerate | cytoplasm | 5.4.2.11 | P30798 | -
R01513: D-3-phosphoglycerate dehydrogenase | NAD+; NAD; Nicotinamide adenine dinucleotide; DPN; Diphosphopyridine nucleotide; Nadide; beta-NAD+ + 3-Phospho-D-glycerate; D-Glycerate 3-phosphate; 3-Phospho-(R)-glycerate; 3-Phosphoglycerate -> NADH; DPNH; Reduced nicotinamide adenine dinucleotide + H+;Hydron + 3-Phosphonooxypyruvate; 3-Phosphonooxypyruvic acid; 3-Phosphohydroxypyruvate; 3-Phosphohydroxypyruvic acid | cytoplasm | 1.1.1.95 | Q5NLV1 | -
R04173: phosphoserine aminotransferase | L-Glutamate; L-Glutamic acid; L-Glutaminic acid; Glutamate + 3-Phosphonooxypyruvate; 3-Phosphonooxypyruvic acid; 3-Phosphohydroxypyruvate; 3-Phosphohydroxypyruvic acid -> 2-Oxoglutarate; Oxoglutaric acid; 2-Ketoglutaric acid; alpha-Ketoglutaric acid + O-Phospho-L-serine; L-O-Phosphoserine; 3-Phosphoserine; Dexfosfoserine | cytoplasm | 2.6.1.52 | Q5NLV2 | -
R00945: glycine hydroxymethyltransferase | L-Serine; L-2-Amino-3-hydroxypropionic acid; L-3-Hydroxy-alanine; Serine + Tetrahydrofolate; 5,6,7,8-Tetrahydrofolate; Tetrahydrofolic acid; THF; (6S)-Tetrahydrofolate; (6S)-Tetrahydrofolic acid; (6S)-THFA -> H2O;Water + Glycine; Aminoacetic acid; Gly + 5,10-Methylenetetrahydrofolate; (6R)-5,10-Methylenetetrahydrofolate; 5,10-Methylene-THF | cytoplasm | 2.1.2.1 | Q5NN85 | -
R01466: threonine synthase | H2O;Water + O-Phospho-L-homoserine -> Orthophosphate; Phosphate; Phosphoric acid; Orthophosphoric acid + L-Threonine; 2-Amino-3-hydroxybutyric acid | cytoplasm | 4.2.3.1 | Q5NL95 | -
R00751: threonine aldolase | L-Threonine; 2-Amino-3-hydroxybutyric acid <-> Glycine; Aminoacetic acid; Gly + Acetaldehyde; Ethanal | cytoplasm | 4.1.2.5 | H2VFP6 | -
R06171: threonine aldolase | L-Allothreonine; L-allo-Threonine <-> Glycine; Aminoacetic acid; Gly + Acetaldehyde; Ethanal | cytoplasm | 4.1.2.5 | H2VFP6 | -
R00996: threonine dehydratase | L-Threonine; 2-Amino-3-hydroxybutyric acid -> Ammonia; NH3 + 2-Oxobutanoate; 2-Ketobutyric acid; 2-Oxobutyric acid; 2-Oxobutyrate; 2-Oxobutanoic acid; alpha-Ketobutyric acid; alpha-Ketobutyrate | cytoplasm | 4.3.1.19 | Q5NN11 | -
R02722: tryptophan synthase alpha AND beta chain | L-Serine; L-2-Amino-3-hydroxypropionic acid; L-3-Hydroxy-alanine; Serine + Indoleglycerol phosphate; 1-C-(Indol-3-yl)glycerol 3-phosphate; (3-Indolyl)-glycerol phosphate; C1-(3-Indolyl)-glycerol 3-phosphate; (1S,2R)-1-C-(Indol-3-yl)glycerol 3-phosphate; Indole-3-glycerol phosphate <-> H2O;Water + L-Tryptophan; Tryptophan; (S)-alpha-Amino-beta-(3-indolyl)-propionic acid + D-Glyceraldehyde 3-phosphate; (2R)-2-Hydroxy-3-(phosphonooxy)-propanal; Glyceraldehyde 3-phosphate | cytoplasm | 4.2.1.20 | Q5NPZ7 and Q5NPZ6 | -
R01771: homoserine kinase type II | ATP; Adenosine 5'-triphosphate + L-Homoserine; 2-Amino-4-hydroxybutyric acid -> ADP; Adenosine 5'-diphosphate + H+;Hydron + O-Phospho-L-homoserine | cytoplasm | 2.7.1.39 | O69015 | -
R00480: aspartate kinase | ATP; Adenosine 5'-triphosphate + L-Aspartate; L-Aspartic acid; 2-Aminosuccinic acid; L-Asp -> ADP; Adenosine 5'-diphosphate + 4-Phospho-L-aspartate; L-4-Aspartyl phosphate | cytoplasm | 2.7.2.4 | Q5NLY3 | -